Organism: Saccharomyces cerevisiae S288C
EC: 3.1.1.29
Location: Cytoplasm
General function: Involved in aminoacyl-tRNA hydrolase activity
Specific function: The natural substrate for this enzyme may be peptidyl- tRNAs which drop off the ribosome during protein synthesis

Metabolites
water

Gene Ontology
Function: hydrolase activity; hydrolase activity, acting on ester bonds; carboxylesterase activity; aminoacyl-tRNA hydrolase activity; catalytic activity
Process: biosynthetic process; macromolecule biosynthetic process; cellular macromolecule biosynthetic process; translation; metabolic process

References
PMID 8154187, PMID 7813418, PMID 17322287, PMID 12475929, PMID 14562106, PMID 12799450, PMID 14557538

Protein: Peptidyl-tRNA hydrolase 2 (PTH2, YBL057C, UniProt P34222); also called PTH 2